DDT
Gymnogyps californianus, Comparative Toxicogenomics Database, MeSH D003634

DDT results in increased expression of mRNA:
- ESR1, ESR2 (PMID 26372180)

Interactions in context:
- ESR1 protein alternative form affects the susceptibility to DDT (PMID 31926130)
- ESR2 protein alternative form affects the susceptibility to DDT (PMID 31926130)
